MNXR152122: UDPglucose 6-dehydrogenase

Reaction: 2 NADH (MNXM10) + UDP-alpha-D-glucuronate (MNXM1104890) + 3 H(+) (MNXM1) = UDP-alpha-D-glucose (MNXM1364019) + 2 NAD(+) (MNXM8) + H2O (WATER)
Mass and charge balanced.
Compounds:
- NADH (MNXM10; chebi:57945), C21H27N7O14P2, charge -2, SMILES NC(=O)C1=CN([C@@H]2O[C@H](COP(=O)([O-])OP(=O)([O-])OC[C@H]3O[C@@H](N4C=NC5=C4N=CN=C5N)[C@H](O)[C@@H]3O)[C@@H](O)[C@H]2O)C=CC1
- UDP-alpha-D-glucuronate (MNXM1104890; chebi:58052), C15H19N2O18P2, charge -3, SMILES O=C1C=CN([C@@H]2O[C@H](COP(=O)([O-])OP(=O)([O-])O[C@H]3O[C@H](C(=O)[O-])[C@@H](O)[C@H](O)[C@H]3O)[C@@H](O)[C@H]2O)C(=O)N1
- H(+) (MNXM1; mnx:PROTON), H, charge 1, SMILES [H+]
- UDP-alpha-D-glucose (MNXM1364019; chebi:58885), C15H22N2O17P2, charge -2, SMILES O=C1C=CN([C@@H]2O[C@H](COP(=O)([O-])OP(=O)([O-])O[C@H]3O[C@H](CO)[C@@H](O)[C@H](O)[C@H]3O)[C@@H](O)[C@H]2O)C(=O)N1
- NAD(+) (MNXM8; chebi:57540), C21H26N7O14P2, charge -1, SMILES NC(=O)C1=CC=C[N+]([C@@H]2O[C@H](COP(=O)([O-])OP(=O)([O-])OC[C@H]3O[C@@H](N4C=NC5=C4N=CN=C5N)[C@H](O)[C@@H]3O)[C@@H](O)[C@H]2O)=C1
- H2O (WATER; mnx:WATER), H2O, charge 0, SMILES [H]O[H]
EC numbers: 1.1.1.22 (UDP-glucose 6-dehydrogenase)

The same reaction in each source database:
- BiGG UDPGD (UDPglucose 6-dehydrogenase): 3 H+ + 2 Nicotinamide adenine dinucleotide - reduced + UDP-D-glucuronate = H2O H2O + 2 Nicotinamide adenine dinucleotide + UDPglucose
- KEGG R00286 (UDP-glucose:NAD+ 6-oxidoreductase): UDP-glucose + H2O + 2 NAD+ <=> UDP-glucuronate + 2 NADH + 2 H+
- MetaCyc UGD-RXN: UDP-alpha-D-glucose + H2O + 2 NAD+ => UDP-alpha-D-glucuronate + 2 NADH + 3 H+
- Rhea 23596: UDP-alpha-D-glucose + 2 NAD(+) + H2O = UDP-alpha-D-glucuronate + 2 NADH + 3 H(+)
- SABIO-RK 784: 2 NAD+ + H2O + UDPglucose = 2 NADH + H+ + UDPglucuronate
- SABIO-RK 8582: 2 NAD+ + H2O + UDP-D-glucose = 2 NADH + H+ + UDPglucuronate
- ModelSEED rxn00211 (UDP-glucose:NAD+ 6-oxidoreductase; R00286; UDP-D-glucose dehydrogenase; UDP-alpha-D-glucose:NAD oxidoreductase; UDP-glucose 6-dehydrogenase; UDP-glucose dehydrogenase; UDP-glucose:NAD+ oxidoreductase; UDPG dehydrogenase; UDPG:NAD oxidoreductase; UDPglucose 6-dehydrogenase; UDPglucose:NAD+ oxidoreductase; udp-glucose 6-dehydrogenase; uridine diphosphate D-glucose dehydrogenase; uridine diphosphate glucose dehydrogenase; uridine diphosphoglucose dehydrogenase): H2O + 2 NAD + UDP-glucose = 2 NADH + 3 H+ + UDPglucuronate
- ModelSEED rxn27418 (UDPG dehydrogenase; UDP-D-glucose dehydrogenase; UDP-alpha-D-glucose:NAD oxidoreductase; UDP-glucose 6-dehydrogenase; UDP-glucose dehydrogenase; UDP-glucose:NAD+ 6-oxidoreductase; UDP-glucose:NAD+ oxidoreductase; UDPG:NAD oxidoreductase; UGD-RXN.c; uridine diphosphate D-glucose dehydrogenase; uridine diphosphate glucose dehydrogenase; uridine diphosphoglucose dehydrogenase): H2O + 2 NAD + UDP-GLUCOSE = 2 NADH + 3 H+ + UDPglucuronate
- VMH UDPGD: Water + 2 Nicotinamide adenine dinucleotide + UDPglucose => 3 h + 2 Nicotinamide adenine dinucleotide - reduced + UDP-D-glucuronate
- VMH UDPGDr: Water + 2 Nicotinamide adenine dinucleotide + UDPglucose => 3 h + 2 Nicotinamide adenine dinucleotide - reduced + UDP-D-glucuronate
